References for The Bacterial Cable Electron Conduction (BEC) Family (TC 5.B.15)
============================================================

Nielsen, L.P., N. Risgaard-Petersen, H. Fossing, P.B. Christensen, and M. Sayama. (2010). Electric currents couple spatially separated biogeochemical processes in marine sediment. Nature 463: 1071-1074.
Ptushenko, V.V. (2020). Electric Cables of Living Cells. II. Bacterial Electron Conductors. Biochemistry (Mosc) 85: 955-965.